A pathway in Drosophila melanogaster.

How the pathway is wired:
- Wif-1 -- Wg
- Wg -- FRP
- Wg leads to Fz2
- Wg -- Wg
- Fz2 leads to Dsh
- Dsh -- Dsh
- Dsh leads to BTrCP
- Nkl -- Dsh
- CK1,2 leads to Dsh
- PP2A (wrd) leads to Axin (Axn)
- Axin (Axn) -- PP2c (Pp2C1)
- Axin (Axn) -- Axin (Axn)
- Cer -- Wg
- Dkk -- Wg
- Dally -- Fz2
- Ci -- Fu
- Hh leads to Ptc
- Ptc leads to Cos2
- Fu -- Ci
- Ci -- Ci
- Sgg -- gbp (Prp19)
- Sgg -- Sgg
- Am (arm) -- APC (Apc2)
- Am (arm) -- Am (arm)

Also drawn, without a connecting line: pan; PKA (Pka-C1); Su(fu); Cos2; Smo; CBP

Members (25): fu, sgg, hh, ptc, CBP, ci, Cos2, smo, slmb, Pka-C1, Axn, Apc2, pan, cer, fz2, wrd, CK1,2, arm, Su(fu), wg, dally, Prp19, dsh, dpp, Pp2C1

This is the pathway: Wnt signaling pathway
Organism: Drosophila melanogaster. WikiPathways WP97.
Classified as: Wnt signaling pathway

Wnt proteins are secreted morphogens that are required for basic developmental processes, such as cell-fate specification, progenitor-cell proliferation and the control of asymmetric cell division, in many different species and organs. There are at least three different Wnt pathways: the canonical pathway, the planar cell polarity (PCP) pathway and the Wnt/Ca2+ pathway. In the canonical Wnt pathway, the major effect of Wnt ligand binding to its receptor is the stabilization of cytoplasmic beta-catenin through inhibition of the bea-catenin degradation complex. Beta-catenin is then free to enter the nucleus and activate Wnt-regulated genes through its interaction with TCF (T-cell factor) family transcription factors and concomitant recruitment of coactivators. Planar cell polarity (PCP) signaling leads to the activation of the small GTPases RHOA (RAS homologue gene-family member A) and RAC1, which activate the stress kinase JNK (Jun N-terminal kinase) and ROCK (RHO-associated coiled-coil-containing protein kinase 1) and leads to remodelling of the cytoskeleton and changes in cell adhesion and motility. WNT-Ca2+ signalling is mediated through G proteins and phospholipases and leads to transient increases in cytoplasmic free calcium that subsequently activate the kinase PKC (protein kinase C) and CAMKII (calcium calmodulin mediated kinase II) and the phosphatase calcineurin.

Source: KEGG.

Diagram labels: GSK3; Wnt; B-catenin; Hedghog; TCF/LEF; Microtuble
References:
- Nusse R (2005) Wnt signaling in disease and in development. Cell Res. PMID 15686623